MNXR156847: Exchange reaction for ibuprofen R in intestinal lumen

Reaction: Ibuprofen-R [side 1] = Ibuprofen-R [side 2]
Mass and charge balanced. Transport between compartments.
Compounds:
- Ibuprofen-R (MNXM1093221; biggM:ibup__R)

The same reaction in each source database:
- BiGG EX_ibup__R_e (Exchange reaction for ibuprofen R in intestinal lumen): Ibuprofen-R [model boundary] = Ibuprofen-R [extracellular]
- BiGG IBUP_Ritr (IBUP Ritr): Ibuprofen-R [endoplasmic reticulum] = Ibuprofen-R [cytosol]
- BiGG IBUP_Rtdu (Passive diffusion of ibuprofen R): Ibuprofen-R [cytosol] = Ibuprofen-R [extracellular]
